Possible Homo sapiens genes, matched automatically to the figure's text: TFEB, VTRNA1-1, SQSTM1

Caption: vtRNA1-1 regulates apoptosis and autophagy in cancer cells. In most studied cell lines (HeLa, BL41, BL2, A549, HEK293 and Hs578T), vtRNA1-1 is a pro-survival factor that inhibits apoptosis most likely through the regulation of the PI3K/Akt and ERK1/2 MAPK signaling pathways (red arrow). The important nucleotides in the central domain of vtRNA1-1 for apoptosis resistance are encircled in red [,]. In variance, in hepatocellular carcinoma cells (Huh-7), vtRNA1-1 does not affect apoptosis but positively regulates autophagy via the MAPK/TFEB signaling pathway that modulates the expression of the CLEAR network genes (black T-bars and arrows). This ensures the biogenesis of catabolically active lysosomes (acidic pH) capable of fusing with autophagosomes to form active autolysosomes []. Moreover, vaultRNA1-1 is able to inhibit p62 oligomerization and has been suggested to regulate the available cargo of ubiquitinated proteins for the autophagosome (green T-bar) [,]. The relevant residues on vtRNA1-1 for this proposed role are encircled in green.
Paper: Small but Powerful: The Human Vault RNAs as Multifaceted Modulators of Pro-Survival Characteristics and Tumorigenesis. Stefano Gallo, et al. Cancers (Basel). 2022 Jun;14(11):2787. PMC9179338, F3
Pathway figure: Small but Powerful: The Human Vault RNAs as Multifaceted Modulators of Pro-Survival Characteristics and Tumorigenesis
